Possible Homo sapiens genes, matched automatically to the figure's text: STAT3, MLKL, BAX, RELA, FADD, GSDMD, TXNIP, KEAP1, MTOR, NLRP3, FOXO3, SIRT1, ATF2, CAT

Caption: Mechanism of action of S. baicalensis against AKI. Baicalin, baicalein, and wogonin have been identified to inhibit AKI through multiple molecular pathways. Baicalin attenuates AKI by modulating oxidative stress via the miR-223-3p-TXNIP/NLRP3 pathway, suppressing TLR-induced inflammation, and activating the Nrf2/ARE, PI3K/Akt, and JAK2/STAT3 signaling cascades. Baicalein ameliorates AKI predominantly by inhibiting MAPK and NF-κB signaling, enhancing the Nrf2/HO-1-mediated antioxidant response, reducing reactive oxygen species (ROS) production, and modulating apoptosis via the Bcl-2/Bax and SIRT1 pathways. Wogonin exerts protective effects against AKI via dual-level regulation of the NF-κB and RIPK1 signaling axes
Paper: Scutellaria baicalensis Georgi: A Promising Source of Bioactive Molecules for Kidney Disease Therapy. Xia Yang, et al. Biomolecules. 2026 Jan;16(1). PMC12838776, F2
Pathway figure: Action of S
